Automatic matches of the figure's words to Homo sapiens gene names (unchecked): IGF1, IGFBP5, IGF1R, INSR, IRS1, IRS2, BMAL1, FOXO1, AGRP, NPY, POMC, CARTPT, SPX, GAL

Caption: Overview of findings—hypothalamic IGF1 signaling can be dynamically regulated. Igfbp3 and Igfbp5 are expressed in hypothalamic neurons and are modulated by physiological cues such as fasting, nutrient availability, and circadian rhythms. IGF1 regulated neuropeptide expression in these neurons, with an overall anorexigenic profile. Hyperinsulinemia induced IGF1 resistance in hypothalamic neurons by downregulating IGF1R and insulin receptor substrate 2 (IRS2) through the phosphoinositide 3-kinase (PI3K)-FOXO1 signaling pathway
Paper: IGF1 Signaling Regulates Neuropeptide Expression in Hypothalamic Neurons Under Physiological and Pathological Conditions. Wenyuan He, et al. Endocrinology. 2025 May;166(5). PMC11949690, F6
Pathway figure: Findings—hypothalamic IGF1 signaling can be dynamically regulated
